Pathway figure: Adiponectin signaling via AdipoR1 and AdipoR2 activation
Paper: Adipokine Contribution to the Pathogenesis of Osteoarthritis. Daniel Azamar-Llamas, et al. Mediators Inflamm. 2017;2017:5468023. PMC5401756, F4
Text mining of the figure suggests these Homo sapiens genes: ADIPOR2, PPARA, MTOR, SOCS3

Caption: Adiponectin signaling via AdipoR1 and AdipoR2 activation. Adiponectin is decreased in obesity. AdipoRs can lead to stimulation of various signaling pathways. AMPK blocks angiogenesis via mTOR and cell growth and proliferation via PI3K/Akt. Antiapoptotic and migratory proteins induced by p65/p50 of the NF-kB pathway is inhibited by PPAR-α. Adipo R: adiponectin receptors; APPL1: adaptor protein containing pleckstrin homology domain, phosphotyrosine-binding domain, and leucine zipper motif 1; PPAR-α: peroxisome proliferator-activated receptor α; AMPK: 5′-adenosine monophosphate-activated protein kinase; MAPK: mitogen-activated protein kinase; ERK1/2: extracellular signal-regulated kinases 1/2; SOCS3: suppressor of cytokine signaling-3; mTOR: mammalian target of rapamycin; LKB1: liver kinase B1.
